Gut Microbiota-Derived Metabolites in Colorectal Cancer: The Bad and the Challenges
Gut Microbiota-Derived Metabolites in Colorectal Cancer: The Bad and the Challenges. Wanru Zhang, et al. Front Oncol. 2021;11:739648. PMC8558397, F1

Detrimental gut microbial metabolites induce intestinal carcinogenesis. Various risk factors such as host genetics, obesity, and high-fat diet induce gut microbiota dysbiosis. Alteration of gut microbiota and its metabolites lead to mucus layer thickness reduction, high intestinal permeability and ensuing translocation of commensal microbiota and its metabolites. Maleficent bacteria overgrowth produces amounts of PAMPs like LPS to recognize the TLR4 of macrophages and dendritic cells, which then release certain proinflammatory cytokines (TNF-α, IL-1β, IL-23, etc.). Moreover, detrimental gut microbiota-derived metabolites such as secondary BAs, TMAO, H2S, and NOCs induce carcinogenesis through low-grade inflammation, immune escape, DNA damage, and activation of tumorigenic signals. Particularly, secondary BAs contribute to the progression of CRC via specific intracellular transduction pathways such as PKC-p38 MAPK signaling pathway, EGFR-ERK1/2 signaling pathway and Wnt/β-catenin signaling pathway. In addition to inducing ROS production, NOCs can involve in DNA damage by DNA alkylation and DNA adducts. AP-1, activator protein-1; APC, adenomatous polyposis coli; BAs, bile acids; CRC, colorectal cancer; CYP7A1, cholesterol 7 α hydroxylase; EGFR, epidermal growth factor receptor; ERK1/2, extracellular signal-regulated kinase 1/2; FMO, flavin monooxygenase; GSK3β, glycogen synthase kinase 3β; H2S, hydrogen sulfide; IL-1β, interleukin-1β; IL-23, interleukin-23; LEF, Lymphatic enhancement factor; LPS, lipopolysaccharide; NF-κB, factor-Kappa B; NOCs, N-nitroso compounds; p38 MAPK, p38 mitogen-activated protein kinase; PAMPs, pathogen-associated molecular patterns; PKC, protein kinase C; ROS, reactive oxygen species; TCF, T cell factor; TJ, tight junctions; TLR, Toll-like receptor; TMA, trimethylamine; TMAO, trimethylamine-N-oxide; TNF-α, tumor necrosis factor-α.

Automatic matches of the figure's words to Homo sapiens gene names (unchecked): BAS, APC, CTNNB1, EGFR
